Amino Acid Sensing and Assimilation by the Fungal Pathogen Candida albicans in the Human Host
Amino Acid Sensing and Assimilation by the Fungal Pathogen Candida albicans in the Human Host. Fitz Gerald S. Silao, et al. Pathogens. 2022 Jan;11(1):5. PMC8781990, F5

Nitrogen utilization in C. albicans. Most free amino acids, obtained from extracellular uptake (1), vacuolar release (2) or the degradation of small peptides by intracellular peptidases (3), are deaminated by specific aminotransferases (ATs) using α-ketoglutarate as the amino group acceptor, forming glutamate. Many ATs are found in the cytosol and there is an abundant supply of glutamate in the cytosol (Glucyto) (4). Glutamate can be imported into the mitochondria by transporters, such as Agc1 (5). Arginine and proline are converted to glutamate via the proline catabolic pathway (6). In the cytosolic portion of this pathway, arginine is converted to ornithine and urea by arginase (Car1). Ornithine is rapidly converted to glutamate semialdehyde (GSA) by ornithine transaminase (Car2), which is non-enzymatically converted to the cyclic Δ-1-pyrroline-5-carboxylate (P5C) and then reduced by P5C reductase (Pro3), generating proline (Procyto). Proline enters the mitochondria (Promito) via an unidentified transporter. Promito is catabolized to glutamate (Glumito) via the concerted activities of proline dehydrogenase (Put1) and P5C dehydrogenase (Put2). Glutamate produced in the mitochondria (Glumito) (8) is thought to exit the mitochondria and become part of Glucyto. Glucyto is used in the synthesis of proline (7); glutamate is first activated to produce glutamate-5-phosphate (G5P) by γ-glutamyl kinase (Pro1), followed by its conversion to GSA/P5C by γ-glutamyl phosphate reductase (Pro2) and is then reduced to proline by P5C reductase (Pro3). Cytosolic glutamate can be converted to α-ketoglutarate by the NAD+-dependent glutamate dehydrogenase (Gdh2), which is critical for maintaining the α-ketoglutarate pool in the cytosol (α-KGcyto). The reaction catalyzed by Gdh2 generates ammonia as a by-product (9). α-ketoglutarate can be transported in and out of mitochondria via putative oxodicarboxylate carriers (e.g., Odc1). The mitochondrial α-KGmito pool is linked to the TCA cycle (10). Urea, derived either from arginine or from extracellular uptake, can be converted to ammonia and CO2 via urea amidolyase (Dur1,2) (11). When grown in the presence of N-acetylglucosamine (GlcNac), ammonia is also produced when glucosamine-6-phosphate is converted to fructose-6-phosphate through glucosamine-6-phosphate isomerase (Nag1) (12). As the cytosolic pH is maintained near neutrality (pH~6.5), most ammonia is converted to its protonated form, ammonium (13). Free ammonia is membrane-permeable and can readily exit cells, where it contributes to the alkalization of the growth environment, a consequence of its conversion to ammonium (14). Ammonium in cells can be reassimilated to generate glutamate by the NADPH-dependent glutamate dehydrogenase (Gdh3), which uses α-ketoglutarate as a substrate (15); additionally, ammonium can be reassimilated via glutamine synthetase (Gln1), which catalyzes the conversion of glutamate to glutamine (16). Glutamate can also be generated from glutamine and α-ketoglutarate via the NADH-dependent glutamate synthase (Glt1) (17). In mitochondria, the NADH/FADH2 generated by the TCA cycle and proline catabolism can be oxidized via the electron transport chain (ETC) to generate ATP (18). Mitochondrial function and multiple enzymatic activities are repressed in cells grown in the presence of high glucose (≥0.2%, (19)). The localization of enzymes shown in green have been experimentally validated in C. albicans, whereas those shown in red are based on the localization of their corresponding orthologs in S. cerevisiae and the presence or absence of strong mitochondrial pre-sequences in the N-terminals of their respective protein sequences (Candida Genome Database (CGD, http://www.candidagenome.org (accessed on 18 December 2021)) analyzed using the MitoFate tool []. The following enzymes are present in the C. albicans genome—PRODH = PUT1 (C5_02600W), P5CDH = PUT2 (C5_04880C), GDH = GDH2 (C2_07900W), P5CR = PRO3 (C4_00240), OAT = CAR2 (C4_00160C), ARG = CAR1 (C5_04490C), GK = PRO1 (CR_10580), GPR = PRO2 (C3_07220C). GLN1 (CR_05050W), GLT1 (C1_06550W), DUR1,2 (C1_04660W), NADPH-dependent GDH = GDH3 (C4_06120W), AAT1 (C2_05250C) and AAT2 = AAT21 (CR_07620W).

Text mining of the figure suggests these Homo sapiens genes: AAT1, ODC1, HT, GIN1, GIT1, APP
